Lanostane acids
===============

SwissLipids class SLM:000501307.
Parent class: Lanostane derivatives
ChEBI: CHEBI:131842
Lipid structures in the class: 1